Sex/Gender- and Age-Related Differences in Beta-Adrenergic Receptor Signaling in Cardiovascular Diseases
Sex/Gender- and Age-Related Differences in β-Adrenergic Receptor Signaling in Cardiovascular Diseases. Daniela Liccardo, et al. J Clin Med. 2022 Aug;11(15):4280. PMC9330499, F1

Schematic representation of β-adrenergic receptor (AR)-mediated induction of protein kinase A (PKA) and PKG downstream Gs and Gi protein activation. β1-, β2-, β3-, and the putative β4-AR are coupled to the stimulatory G proteins (Gs), while only β2- and β3-AR are also coupled to the inhibitory G proteins (Gi). Upon ligand binding (catecholamine, CA), Gs proteins activate the adenylate cyclase (AC) on the plasma membrane leading to the generation of Cyclic Adenosine Monophosphate (cAMP), with subsequent activation of PKA, that in turn phosphorylates several key factors, including the PKB (Akt), with the subsequent activation of the endothelial nitric oxide synthase (eNOS). Of note, eNOS activation increases the generation of NO that stimulates the soluble guanylate cyclase (sGC) to produce cGMP and PKG activation. Notably, following the Gi signaling pathway activation, β2- and β3-AR can give rise to NO via both eNOS and neuronal NOS (nNOS), thus leading to PKG induction. Gs—pathway in orange; Gi—pathway in green. Black arrows: Gs and Gi pathway.

Candidate Homo sapiens genes, from OCR of the figure and alias matching: ADRB1, ADCY1, ADCY2, ADCY3, ADCY4, ADCY5, ADCY6, ADCY7, ADCY8, ADCY9, ADCY10, PRKAR1A, PRKAR1B, PRKAR2A, PRKAR2B, PRKACA, PRKACB, PRKACG, AKT1, AKT2, AKT3, NOS3, ENO4, NOS1, ARHGEF12, SGCB, GUCY1A2, GUCY1A1, GUCY1B1, GUCY1B2, PRKG1, MTG1, ADRB3
